RHEA:48468: a ganglioside GM1b (d18:1(4E)) + H2O = a ganglioside GA1 (d18:1(4E)) + N-acetylneuraminate

Left side:
- a ganglioside GM1b (d18:1(4E)) [α-Neu5Ac-(2→3)-β-D-Gal-(1→3)-β-D-GalNAc-(1→4)-β-D-Gal-(1→4)-β-D-Glc-(1↔1')-Cer(1−)]: CHEBI:78568; formula C56H95N3O31R, charge -1; SMILES *C(=O)N[C@@H](CO[C@@H]1O[C@H](CO)[C@@H](O[C@@H]2O[C@H](CO)[C@H](O[C@@H]3O[C@H](CO)[C@H](O)[C@H](O[C@@H]4O[C@H](CO)[C@H](O)[C@H](O[C@]5(C(=O)[O-])C[C@H](O)[C@@H](NC(C)=O)[C@H]([C@H](O)[C@H](O)CO)O5)[C@H]4O)[C@H]3NC(C)=O)[C@H](O)[C@H]2O)[C@H](O)[C@H]1O)[C@H](O)/C=C/CCCCCCCCCCCCC
- H2O [water]: CHEBI:15377; formula H2O, charge 0; SMILES O
Right side:
- a ganglioside GA1 (d18:1(4E)) [β-D-Gal-(1→3)-β-D-GalNAc-(1→4)-β-D-Gal-(1→4)-β-D-Glc-(1↔1')-Cer]: CHEBI:27938; formula C45H79N2O23R, charge 0; SMILES *C(=O)N[C@@H](CO[C@@H]1O[C@H](CO)[C@@H](O[C@@H]2O[C@H](CO)[C@H](O[C@@H]3O[C@H](CO)[C@H](O)[C@H](O[C@@H]4O[C@H](CO)[C@H](O)[C@H](O)[C@H]4O)[C@H]3NC(C)=O)[C@H](O)[C@H]2O)[C@H](O)[C@H]1O)[C@H](O)/C=C/CCCCCCCCCCCCC
- N-acetylneuraminate: CHEBI:35418; formula C11H18NO9, charge -1; SMILES CC(=O)N[C@H]1[C@H]([C@H](O)[C@H](O)CO)OC(O)(C(=O)[O-])C[C@@H]1O
Reaction SMILES (left to right): *C(=O)N[C@@H](CO[C@@H]1O[C@H](CO)[C@@H](O[C@@H]2O[C@H](CO)[C@H](O[C@@H]3O[C@H](CO)[C@H](O)[C@H](O[C@@H]4O[C@H](CO)[C@H](O)[C@H](O[C@]5(C(=O)[O-])C[C@H](O)[C@@H](NC(C)=O)[C@]([H])([C@H](O)[C@H](O)CO)O5)[C@H]4O)[C@H]3NC(C)=O)[C@H](O)[C@H]2O)[C@H](O)[C@H]1O)[C@H](O)/C=C/CCCCCCCCCCCCC.[H]O[H]>>*C(=O)N[C@@H](CO[C@@H]1O[C@H](CO)[C@@H](O[C@@H]2O[C@H](CO)[C@H](O[C@@H]3O[C@H](CO)[C@H](O)[C@H](O[C@@H]4O[C@H](CO)[C@H](O)[C@H](O)[C@H]4O)[C@H]3NC(C)=O)[C@H](O)[C@H]2O)[C@H](O)[C@H]1O)[C@H](O)/C=C/CCCCCCCCCCCCC.[H][C@@]1([C@H](O)[C@H](O)CO)OC(O)(C(=O)[O-])C[C@H](O)[C@H]1NC(C)=O
Status: approved, chemically balanced.
Specific form of: a ganglioside GM1b + H2O = a ganglioside GA1 + N-acetylneuraminate (RHEA:48464)

Literature: PMID:7287705
